Causal activity model. Organism: Mus musculus.

1. activity of 9630013A20Rik [mutant phenotype: PMID 28041882]
   input: Suz12 [PMID 28041882]
   is causally upstream of or within gene expression [mutant phenotype: PMID 28041882]
2. activity of Suz12 [genetic interaction: PMID 28041882]
   input: 9630013A20Rik [PMID 28041882]
   is causally upstream of or within gene expression [genetic interaction: PMID 28041882]
3. protein binding, enabled by 9630013A20Rik [physical interaction: PMID 28041882]
   input: Suz12 [PMID 28041882]
4. activity of 9630013A20Rik [mutant phenotype: PMID 28041882]
   is causally upstream of or within central nervous system myelination [mutant phenotype: PMID 28041882] (inactivation of lncOL1 causes defects in CNS myelination)
5. activity of 9630013A20Rik [direct assay: PMID 28041882]
   is causally upstream of or within neural tissue regeneration [direct assay: PMID 28041882] (regeneration process in the spinal cord)
6. activity of 9630013A20Rik [direct assay: PMID 28041882]
   is causally upstream of or within oligodendrocyte differentiation [direct assay: PMID 28041882] (promotes precocious oligodendrocyte differentiation in the developing brain)
7. lncRNA binding, enabled by Suz12 (part of ribonucleoprotein complex) [physical interaction: PMID 28041882]
   input: 9630013A20Rik [PMID 28041882]
8. activity of Suz12 [mutant phenotype: PMID 28041882]
   is causally upstream of or within oligodendrocyte differentiation [mutant phenotype: PMID 28041882]
9. activity of Eed [mutant phenotype: PMID 28041882]
   is causally upstream of or within oligodendrocyte differentiation [mutant phenotype: PMID 28041882]
Other statements:
- 9630013A20Rik (located in cytoplasm) [direct assay: PMID 28041882]
- 9630013A20Rik (located in nucleus) [direct assay: PMID 28041882]
- 9630013A20Rik (part of ESC/E(Z) complex) [direct assay: PMID 28041882]
- 9630013A20Rik (part of ribonucleoprotein complex) [direct assay: PMID 28041882]

Gene products: 9630013A20Rik, Eed, Suz12

Model: Eed, Suz12, 9630013A20Rik mouse PMID:28041882